MNXR202119: reaction in the MetaNetX namespace

Reaction: tRNA(Ser) + L-serine = L-seryl-tRNA(Ser) + H2O
Not balanced or not checked.

The same reaction in each source database:
- Rhea 74551: L-seryl-tRNA(Ser) + H2O = tRNA(Ser) + L-serine
